Biotin biosynthesis in Staphylococcus epidermidis (strain ATCC 35984 / DSM 28319 / BCRC 17069 / CCUG 31568 / BM 3577 / RP62A)

Class: Cofactor biosynthesis

Sub-pathway: biotin from 7,8-diaminononanoate
Step 1 of 2: ATP-dependent dethiobiotin synthetase BioD, gene bioD (SERP2396), UniProt Q5HKF0, EC 6.3.3.3
  (7R,8S)-7,8-diammoniononanoate + CO2 + ATP = (4R,5S)-dethiobiotin + ADP + phosphate + 3 H(+) [RHEA:15805]
  Cofactors: Mg(2+)
  Location: Cytoplasm
  Function: Catalyzes a mechanistically unusual reaction, the ATP-dependent insertion of CO2 between the N7 and N8 nitrogen atoms of 7,8-diaminopelargonic acid (DAPA, also called 7,8-diammoniononanoate) to form a ureido ring.
  Evidence for the pathway: by sequence model
Step 2 of 2: Biotin synthase, gene bioB (SERP2347), UniProt Q5HKJ7, EC 2.8.1.6
  (4R,5S)-dethiobiotin + (sulfur carrier)-SH + 2 reduced [2Fe-2S]-[ferredoxin] + 2 S-adenosyl-L-methionine = (sulfur carrier)-H + biotin + 2 5'-deoxyadenosine + 2 L-methionine + 2 oxidized [2Fe-2S]-[ferredoxin] [RHEA:22060]
  Cofactors: [4Fe-4S] cluster, [2Fe-2S] cluster
  Function: Catalyzes the conversion of dethiobiotin (DTB) to biotin by the insertion of a sulfur atom into dethiobiotin via a radical-based mechanism.
  Evidence for the pathway: by sequence model
